Endothelin-1
Type: small molecule
Organism: Homo sapiens
Identifier: CHEBI:80240

Targets:
- Endothelin-1 (small molecule) up-regulates the activity of EDNRA by chemical activation. PMID 31160049
- Endothelin-1 (small molecule) up-regulates the activity of EDNRB by chemical activation. PMID 31160049